(8E)-3,5,7-trioxo-9-phenylnon-8-enoyl-[chalcome synthase] (cpd48658) in ModelSEED biochemistry

formula C29H38N3O12PR2S, charge 0; SMILES *[NH2+][C@@H](COP(=O)([O-])OCC(C)(C)[C@@H](O)C(=O)NCCC(=O)NCCSC(=O)CC(=O)CC(=O)CC(=O)/C=C/c1ccccc1)C(*)=O

Synonyms: [chalcone synthase]-tetraketide intermediate

MetaCyc Chalcone-Synthase-Tetraketide

Formed in:
- 3 H+ + 3 Malonyl-CoA + Cinnamoyl-CoA + a chalcone synthase <=> 4 CoA + 3 CO2 + (8E)-3,5,7-trioxo-9-phenylnon-8-enoyl-[chalcome synthase] (rxn58473)
Consumed in:
- (8E)-3,5,7-trioxo-9-phenylnon-8-enoyl-[chalcome synthase] <=> Pinocembrin chalcone + a chalcone synthase (rxn57366)